Antiobesity
KEGG drug group DG01706

## Class
* Other

## Members
* Anoretic
* DG01704  Phenethylamine anorexic
* DG00102  Phentermine
* D05458  Phentermine (USAN/INN)
* D05459  Phentermine hydrochloride (USP)  <US>
* DG00103  Fenfluramine
* D07945  Fenfluramine (INN)
* D04148  Fenfluramine hydrochloride (USAN)
* DG00104  Amfepramone
* D07444  Amfepramone (INN); Diethylpropion (BAN)
* D03801  Diethylpropion hydrochloride (USP)  <US>
* DG00105  Dexfenfluramine
* D07805  Dexfenfluramine (INN)
* D03713  Dexfenfluramine hydrochloride (USAN)
* DG00106  Cathine
* D07627  Cathine (INN)
* D07628  Cathine hydrochloride
* DG00107  Mefenorex
* D07891  Mefenorex (DCF)
* D04893  Mefenorex hydrochloride (USAN)
* DG00108  Sibutramine
* D08513  Sibutramine (INN)
* D02571  Sibutramine hydrochloride (USP); Sibutramine hydrochloride hydrate (JAN)
* DG00121  Benfluorex
* D07192  Benfluorex (INN/BAN)
* D07508  Benfluorex hydrochloride
* DG01536  Fenproporex
* D07947  Fenproporex (INN)
* D07948  Fenproporex hydrochloride
* DG01537  Phendimetrazine
* D08347  Phendimetrazine (INN)
* D02080  Phendimetrazine tartrate (USP)  <US>
* D08348  Phendimetrazine hydrochloride
* DG01755  Benzfetamine
* D07514  Benzfetamine (INN)
* D07515  Benzfetamine hydrochloride  <US>
* D02702  Talibegron hydrochloride (USAN)
* D02926  Amphecloral (USAN); Amfecloral (INN)
* D03476  Chlorphentermine hydrochloride (USAN)
* D03566  Clortermine hydrochloride (USAN)
* D04205  Fludorex (USAN)
* D04704  Levamfetamine succinate (USAN)
* D05454  Phenmetrazine hydrochloride (USP)
* D07114  Etilamfetamine (INN)
* D07115  Clobenzorex (INN)
* DG01754  Cannabinoid receptor inverse agonist
* DG01351  Otenabant
* D09362  Otenabant (USAN/INN)
* D09363  Otenabant hydrochloride (USAN)
* D05731  Rimonabant (JAN/USAN/INN)
* D09009  Taranabant (USAN/INN)
* D09349  Ibipinabant (USAN/INN)
* D10314  Giminabant (USAN/INN)
* D00367  Mazindol (JAN/USP/INN)  <JP>
* D02909  Aminorex (USAN/INN)
* D03552  Clominorex (USAN/INN)
* D04150  Fenisorex (USAN/INN)
* D04210  Fluminorex (USAN/INN)
* D04028  Orlistat (JAN/USP/INN)  <US>
* D03647  Dapiclermin (USAN/INN)
* D08026  Velneperit (USAN/INN)
